Pathway figure: Outside the Box Signaling: Secreted Factors Modulate GnRH Receptor-Mediated Gonadotropin Regulation
Paper: Outside the Box Signaling: Secreted Factors Modulate GnRH Receptor-Mediated Gonadotropin Regulation. Hanna Pincas, et al. Mol Cell Endocrinol. ;385(0):56-61. PMC3964483, Fig. 1
Candidate Homo sapiens genes, from OCR of the figure and alias matching: GNRHR, SRC, ELK1, JUN, SF1, FOS, EGR1, TF, CGA, LHB, FSHB

Caption: A, General schematic of the classical view of cell surface receptor-mediated intracellular signaling. Following the binding of an agonist to its cell surface receptor, the receptor activates several cytoplasmic signaling cascades (A, B, C, and X, Y, Z, respectively) that lead to the activation of transcription factors (TF1 and TF2, respectively), which in turn stimulate the transcription of target gene(s) in the nucleus. B, Schematic representation of the GnRH receptor intracellular signaling network. This simplified view illustrates the activation of multiple intracellular signaling cascades by the GnRH receptor (GnRHR) in response to GnRH stimulus, ultimately resulting in the induction of gonadotropin subunit gene expression in the nucleus via various transcription factors, as shown. The GnRHR is coupled to Gαq and Gαs proteins, which subsequently activate phospholipase Cβ (PLCβ) and adenylate cyclase (AC), respectively. Stimulation of AC leads to protein kinase A (PKA) activation, which notably phosphorylates cAMP responsive element binding protein (CREB). Stimulation of PLCβ leads to activation of the calcium/calmodulin-dependent protein kinase II (CaMKII)-dependent pathway and of protein kinase C (PKC), which itself mediates the activation of various mitogen-activated protein kinase (MAPK) cascades: extracellular signal-regulated kinase (ERK), jun-N-terminal kinase (JNK), and p38. Caln, calcineurin; CBP, CREB-binding protein; CGA, common α- glycoprotein subunit; EGR1, early growth response 1; FSHβ, follicle-stimulating hormone β-subunit; LHβ, luteinizing hormone β-subunit; NFAT, nuclear factor of activated T cells; SF1, steroidogenic factor 1.
